Succinyl CoA:3-oxoacid CoA transferase (SCOT) deficiency
KEGG disease H01121
Category: Inherited metabolic disorder

Succinyl CoA:3-oxoacid CoA transferase (SCOT) deficiency is an inborn error of ketone body metabolism. SCOT/OXCT1 is a key mitochondrial enzyme in the metabolism of ketone bodies in various organs. Deficiency of SCOT activity inhibits peripheral ketone body utilization and causes episodes of severe ketoacidosis.

## Genes
OXCT1 (3-oxoacid CoA-transferase 1)

## Pathways
Valine, leucine and isoleucine degradation (hsa00280)
Butanoate metabolism (hsa00650)

## Classification
Human diseases in ICD-11 classification > 05 Endocrine, nutritional or metabolic diseases > Metabolic disorders > Inborn errors of metabolism > 5C52  Inborn errors of lipid metabolism

## Cross-references
ICD-11: 5C52.02
MeSH: C537527
OMIM: 245050

## References
Fukao T et al. Clinical and molecular characterization of five patients with succinyl-CoA:3-ketoacid CoA transferase (SCOT) deficiency. Biochim Biophys Acta 1812:619-24 (2011) doi:10.1016/j.bbadis.2011.01.015
Niezen-Koning KE et al. Succinyl-CoA:acetoacetate transferase deficiency: identification of a new patient with a neonatal onset and review of the literature. Eur J Pediatr 156:870-3 (1997) PMID:9392403
Sass JO. Inborn errors of ketogenesis and ketone body utilization. J Inherit Metab Dis 35:23-8 (2012) doi:10.1007/s10545-011-9324-6
